Indoramin
organism not stated, Comparative Toxicogenomics Database, MeSH D007217

Indoramin results in decreased activity of protein:
- ADRA1A (PMID 3955309)
